MNXR204057: reaction in the MetaNetX namespace

Reaction: UDP (MNXM1102128) + 6-hydroxy-fluvastatin-glucuronide (MNXM1581265) + H(+) (MNXM1) = UDP-alpha-D-glucuronate (MNXM1104890) + 5-hydroxy-fluvastatin (MNXM1581252)
Mass and charge balanced.

The same reaction in each source database:
- VMH 6OHFVSGLUhc: UDP-D-glucuronate + 5-hydroxy-fluvastatin => h + UDP + 6-hydroxy-fluvastatin-glucuronide
